Organism: Escherichia coli O6:H1 (strain CFT073 / ATCC 700928 / UPEC)

Sub-pathway: D-glycerate from galactarate
Step 2 of 3: 5-keto-4-deoxy-D-glucarate aldolase, gene garL (c3881), UniProt Q8FDB8, EC 4.1.2.20
  5-dehydro-4-deoxy-D-glucarate = 2-hydroxy-3-oxopropanoate + pyruvate [RHEA:27726]
  2-dehydro-3-deoxy-D-glucarate = 2-hydroxy-3-oxopropanoate + pyruvate [RHEA:10268]
  Cofactors: Mg(2+)
  Function: Catalyzes the reversible retro-aldol cleavage of both 5-keto-4-deoxy-D-glucarate and 2-keto-3-deoxy-D-glucarate to pyruvate and tartronic semialdehyde.
  Evidence for the pathway: by sequence model
Step 3 of 3: 2-hydroxy-3-oxopropionate reductase, gene garR (c3880), UniProt P0ABQ3, EC 1.1.1.60
  (R)-glycerate + NADP(+) = 2-hydroxy-3-oxopropanoate + NADPH + H(+) [RHEA:18841]
  (R)-glycerate + NAD(+) = 2-hydroxy-3-oxopropanoate + NADH + H(+) [RHEA:18845]
  Function: Catalyzes the reduction of tatronate semialdehyde to D-glycerate.
  Evidence for the pathway: by sequence model

Pathway: galactarate degradation (carbohydrate acid metabolism) in Escherichia coli O6:H1 (strain CFT073 / ATCC 700928 / UPEC).
